Csnk2b (MGI:MGI:88548)
Organism: Mus musculus
Type: Gene Ontology causal activity model

Annotated activities:
- Csnk2b has chromatin binding [sequence orthology: GO_REF:0000008]
- Csnk2b has protein binding; input Dynlt2 [physical interaction: PMID 12849985]
- Csnk2b has protein binding; input Csnk2a1 [physical interaction: PMID 15284227]